Regulon: BirA regulon
Species: Shewanella denitrificans OS217
Database: RegPrecise 3
Biological process: Biotin biosynthesis
Effector: Biotin
Regulator family: BirA
Regulator locus tag: Sden_0154
Regulog: BirA - Shewanellaceae
Regulator type: Transcription factor
Regulation mode: repressor
Size: 5 genes in 2 operons
Method: comparative genomics reconstruction; positions are relative to the first gene's start codon

Regulated operons:
- bioA. Site: cTGTcAACg-(15)-acTTgACtA at -43 (score 6.8). Genes: bioA (Sden_1657): Adenosylmethionine-8-amino-7-oxononanoate aminotransferase (EC 2.6.1.62).
- bioB-bioF-bioC-bioD. Site: TaGTcAAgt-(15)-cGTTgACAg at -86 (score 6.8). Genes: bioB (Sden_1658): Biotin synthase (EC 2.8.1.6); bioF (Sden_1659): 8-amino-7-oxononanoate synthase (EC 2.3.1.47); bioC (Sden_1660): Biotin synthesis protein bioC; bioD (Sden_1661): Dethiobiotin synthetase (EC 6.3.3.3).
